# ascG regulon

Organism: Escherichia coli K-12 MG1655
Source: CoryneRegNet 7

Repressed targets (5):
- ybiT (b0820), putative ATP-binding protein YbiT: site TGAAATCAGATGTG, experimental (RegulonDB)
Operon starting at b2715
  - ascB (b2716), cryptic 6-phospho-beta-glucosidase AscB: experimental (RegulonDB)
  - ascF (b2715), cryptic beta-glucoside specific PTS enzyme IIBC component: site GGTGACCGGTTTCA and TGAAACCGGTTTCT, experimental (RegulonDB)
- prpR (b0330), DNA-binding transcriptional dual regulator PrpR: site GTTTCA and TGAAAC and GTTGCA, experimental (RegulonDB)
- htpG (b0473), chaperone protein HtpG: site TGAAACAGCTTCTG, experimental (RegulonDB)

Regulator gene: b2714, DNA-binding transcriptional repressor AscG
